MNXR187885: reaction in the MetaNetX namespace

Reaction: Threonyl-DhbF (MNXM1091444) + a 2,3-dihydroxybenzoyl-glycyl-[DhbF non-ribosomal peptide synthase] (MNXM743864) = ACP (MNXM740696) + a 2,3-dihydroxybenzoyl-glycyl-L-threonyl-[DhbF non-ribosomal peptide synthase] (MNXM743865)
Not balanced or not checked.
Compounds:
- Threonyl-DhbF (MNXM1091444; seedM:cpd36868), C18H34N4O10PS*2, charge 1, SMILES [*][NH2+][C@@H](COP(=O)([O-])OCC(C)(C)[C@@H](O)C(=O)NCCC(=O)NCCSC(=O)[C@@H]([NH3+])[C@@H](C)O)C([*])=O
- a 2,3-dihydroxybenzoyl-glycyl-[DhbF non-ribosomal peptide synthase] (MNXM743864; metacycM:DHB-glycyl-DhbF), C23H32N4O12PS*2, charge -1, SMILES [*]N[C@@H](COP(=O)([O-])OCC(C)(C)[C@@H](O)C(=O)NCCC(=O)NCCSC(=O)CNC(=O)C1=C(O)C(O)=CC=C1)C([*])=O
- ACP (MNXM740696; seedM:cpd11493)
- a 2,3-dihydroxybenzoyl-glycyl-L-threonyl-[DhbF non-ribosomal peptide synthase] (MNXM743865; metacycM:DHB-glycyl-arginyl-DhbF), C27H39N5O14PS*2, charge -1, SMILES [*]N[C@@H](COP(=O)([O-])OCC(C)(C)[C@@H](O)C(=O)NCCC(=O)NCCSC(=O)[C@@H](NC(=O)CNC(=O)C1=C(O)C(O)=CC=C1)[C@@H](C)O)C([*])=O

The same reaction in each source database:
- ModelSEED rxn48248: DHB-glycyl-DhbF + Threonyl-DhbF = H+ + ACP + DHB-glycyl-arginyl-DhbF
